Protein: Dusp29 (dual specificity phosphatase 29)
Species: Rattus norvegicus
Database: PhosphoSitePlus regulatory sites
Protein type: EC 3.1.3.16; EC 3.1.3.48; PHOSPHATASE; Protein phosphatase, dual-specificity
UniProt: P0C595

Modified sites with a known effect (1):
- T155 phosphorylation: MGRSRSAtLVLAYLM | domain DSPc | function: enzymatic activity, inhibited | PMID 21199871
